RIF1: innate immunity interactions
Curated in InnateDB. Organism: Homo sapiens.

- EGR1 interacts with RIF1 (physical association; RIF1 dna). chromatin immunoprecipitation assay, monocyte, peripheral blood, PMID 19374776